Curated chemical-gene interactions, Comparative Toxicogenomics Database
Organism: Homo sapiens

Interactions in context:
- the compound inhibits the reaction [Dinoprostone results in decreased expression of SIRT1 protein] (PMID 30409902)
- the compound inhibits the reaction [Arsenic Trioxide results in increased expression of SOX2 protein] (PMID 29396848)

Compound: 4-(4-cyano-2-(2-(4-fluoronaphthalen-1-yl)propionylamino)phenyl)butyric acid (MeSH C487890)
